Kinetic measurements of one enzymatic reaction
Alternaria alternata: mannitol 2-dehydrogenase (NADP+) (EC 1.1.1.138), P0C0Y4. Source: Alternaria alternata NADP-dependent mannitol dehydrogenase is an important fungal allergen (PMID 17177674).
  reverse direction; rate law Michaelis-Menten; recombinant; pH 7, 22 °C; Vmax 0.002467 ± 0.0002 mol s^-1 g^-1, concentration(D-Fructose) 0.1 to 1.2 M, concentration(NADPH) 0.00025 M, Km(D-Fructose) 0.474 ± 0.08 M
  reverse direction; rate law Michaelis-Menten; recombinant; pH 7, 22 °C; concentration(NADPH) 5e-05 to 0.0005 M, Km(NADPH) 1.87e-05 ± 3.5e-06 M, concentration(D-Fructose) 0.4 M
Aspergillus fumigatus: mannitol 2-dehydrogenase (EC 1.1.1.67), AFUA_4G14450 (Q4WQY4). Source: Polyol-specific long-chain dehydrogenases/reductases of mannitol metabolism in Aspergillus fumigatus: biochemical characterization and pH studies of mannitol 2-dehydrogenase and mannitol-1-phosphate 5-dehydrogenase (PMID 18983992).
  forward direction; rate law Michaelis-Menten; recombinant; pH 10, 25 °C; Km(D-Mannitol) 0.082 ± 0.012 M, kcat/Km(D-Mannitol) 40 ± 10 M^-1 s^-1, concentration(NADP+) 0.002 M, concentration(D-Mannitol) 0.004 to 0.4 M, kcat 3.6 ± 0.2 s^-1
  forward direction; rate law Michaelis-Menten; recombinant; pH 10, 25 °C; kcat 3.6 ± 0.2 s^-1, concentration(NADP+) 2e-05 to 0.0025 M, kcat/Km(NADP+) 1200 ± 20 M^-1 s^-1, concentration(D-Mannitol) 0.4 M
  reverse direction; rate law Michaelis-Menten; recombinant; pH 7.1, 25 °C; kcat/Km(D-Fructose) 120 ± 20 M^-1 s^-1, concentration(NADPH) 0.0002 M, concentration(D-Fructose) 0.01 to 1 M, kcat 18 ± 1 s^-1, Km(D-Fructose) 0.159 ± 0.019 M
  reverse direction; rate law Michaelis-Menten; recombinant; pH 7.1, 25 °C; kcat/Km(NADPH) 5.7e+04 ± 4000 M^-1 s^-1, concentration(D-Fructose) 1.5 M, kcat 18 ± 1 s^-1, concentration(NADPH) 2e-06 to 0.0001 M

Reaction: NADP+ + D-Mannitol <-> H+ + NADPH + D-Fructose (SABIO-RK)